Target: PRSS58
Organism: Homo sapiens
Identifier: Q8IYP2
Protein name: Serine protease 58

Regulation collected from pathway and interaction resources:
1. E2F4 (Transcription factor E2F4) regulates transcription of PRSS58 [HTRIdb; PMID 17531812]

Intercellular roles and location: ecm, intracellular, secreted, secreted enzyme, secreted peptidase